MNXR179494: RXN-7650

Reaction: NADP(+) + apigenin = O2 + (2S)-naringenin + NADPH
Not balanced or not checked.
Compounds:
- NADP(+) (MNXM5; chebi:58349), C21H25N7O17P3, charge -3, SMILES NC(=O)C1=CC=C[N+]([C@@H]2O[C@H](COP(=O)([O-])OP(=O)([O-])OC[C@H]3O[C@@H](N4C=NC5=C4N=CN=C5N)[C@H](OP(=O)([O-])[O-])[C@@H]3O)[C@@H](O)[C@H]2O)=C1
- apigenin (MNXM879; chebi:58470), C15H9O5, charge -1, SMILES O=C1C=C(C2=CC=C(O)C=C2)OC2=C1C(O)=CC([O-])=C2
- O2 (MNXM735438; chebi:15379), O2, charge 0, SMILES O=O
- (2S)-naringenin (MNXM738152; chebi:17846), C15H12O5, charge 0, SMILES O=C1C[C@@H](C2=CC=C(O)C=C2)OC2=CC(O)=CC(O)=C12
- NADPH (MNXM738702; chebi:57783), C21H26N7O17P3, charge -4, SMILES NC(=O)C1=CN([C@@H]2O[C@H](COP(=O)([O-])OP(=O)([O-])OC[C@H]3O[C@@H](N4C=NC5=C4N=CN=C5N)[C@H](OP(=O)([O-])[O-])[C@@H]3O)[C@@H](O)[C@H]2O)C=CC1

The same reaction in each source database:
- ModelSEED rxn30911 (RXN-7650; reac_948): NADPH + O2 + Naringenin = NADP + Apigenin
